A0A0N4SVV4
Organism: Mus musculus

Receptors in cell-cell communication lists:
Ccrl2 (C-C chemokine receptor-like 2): listed by OmniPath ligrecextra; PMID 14675762, 18794339
Cmklr1 (Chemerin-like receptor 1): listed by OmniPath ligrecextra; stimulation; PMID 14675762, 23396314, 14701797, 38055679, 14530373, 24671882, 18165312, 36881626, 25437209, 18794339
Cmklr2 (Chemerin-like receptor 2): listed by OmniPath ligrecextra; stimulation; PMID 18165312, 23396314, 24671882